Automatic matches of the figure's words to Homo sapiens gene names (unchecked): SMAD4, SMAD2, SMAD3
Automatic matches of the figure's words to Mus musculus gene names (unchecked): ras, Smad4, Smad2, Smad3

Caption: TGF-β triggers the downstream activation of important signaling events of rat sarcoma (RAS) which are involved in the cooperation with the TGF-β/Smad family including the RAS-activated factor (RAF)/mitogen activated protein kinase (MAPK), extracellular regulated kinase (ERK) kinase (MEK)/ERK pathway (RAS-RAF-MEK-ERK signaling). Moreover, TGF-β phosphorylation activates the Smad2, Smad3, and Smad4 signaling cascade involved in the fibrotic process. SARS-CoV-2 stimulates the excess activation of TGF-β which in turn triggers the process of fibrosis. Decorin can effectively inhibit TGF-β, thereby sequestering the whole signaling pathway resulting in the reduction of fibrotic scar. The figure was created with BioRender.com.
Paper: Decorin as a possible strategy for the amelioration of COVID-19. Prince Allawadhi, et al. Med Hypotheses. 2021 Jul;152:110612-110612. PMC8133800, F1
Pathway figure: Decorin as a possible strategy for the amelioration of COVID-19
